TRRAP: pathway-derived functional interactions
Reactome functional interaction network. Organism: Homo sapiens.

TRRAP acts on [catalysis] H3-4, H4C1.
TRRAP acts on and is inhibited (-) by [activation, inhibition] HDAC2, RPL11.
TRRAP is acted on by [activation, same complex, shared input] CTNNB1.
TRRAP is functionally linked, without direction, to [predicted, shared input] MED1.
TRRAP is functionally linked, without direction, to [same complex, same reaction, shared input] PITX2.
TRRAP is functionally linked, without direction, to [same complex, shared input] ACTL6A, BTRC, CUL1, KAT5, LEF1, RUVBL1, RUVBL2, SKP1, SUPT3H, SUPT7L, TAF10, TAF12, TAF9, TCF7L2.
TRRAP is functionally linked, without direction, to [same complex] ACTB, ATXN7, ATXN7L3, BRD8, DMAP1, E2F4, ENY2, EP400, EPC1, ING3, KAT2A, MEAF6, MORF4L1, MORF4L2, MRGBP, SAP130, SGF29, SUPT20H, TADA1, TADA2B, TADA3, TAF5L, TAF6L, TAF9B, TFDP2, USP22, VPS72, YEATS4.
TRRAP is functionally linked, without direction, to [same reaction] CREBBP, EP300, LDB1, NCOA3, TP53.
TRRAP is functionally linked, without direction, to [shared input] HDAC1.
TRRAP is inhibited by (-) [inhibition, same complex, shared input] MAX, MYC.